Organism: Homo sapiens
Source: DisGeNet, disease

Members (4):
- FGFR3, HRAS, NRAS, PIK3CA

Category: NEVUS, EPIDERMAL (disorder)